Phenyl-Acetates (cpd27853) in ModelSEED biochemistry

formula C8H3O2R5, charge 0; SMILES *c1c(*)c(*)c(OC(C)=O)c(*)c1*

Synonyms: a phenyl acetate; phenyl acetate derivative; phenyl acetate derivatives

MetaCyc Phenyl-Acetates; ChEBI 140310

Consumed in:
- H2O + Phenyl-Acetates <=> Acetate + H+ + Aryl-Alcohol (rxn19201, EC 3.1.1.2)
- H2O + Phenyl-Acetates <=> Acetate + H+ + Phenols (rxn48258, EC 3.1.1.2)